FGF3: pathway-derived functional interactions
Reactome functional interaction network. Organism: Homo sapiens.

- FGF3 acts on [activation, catalysis] HRAS, KRAS, NRAS.
- FGF3 acts on [catalysis, same complex, shared input] RPS27A, UBA52, UBB, UBC.
- FGF3 acts on and is acted on by [activation, catalysis, shared input] FGF10, FGF2, FGF22, FGF7.
- FGF3 acts on and is acted on by [catalysis, same complex, shared input] FGFR2, FRS2.
- FGF3 acts on and is acted on by [catalysis, shared input] FGF1, FGF16, FGF17, FGF18, FGF20, FGF23, FGF4, FGF5, FGF6, FGF8, FGF9.
- FGF3 is acted on by [activation] FGFBP1, GIPC1, IL1RAP, IL1RL1, IL33, IRAK1, IRAK4, MYD88, TGFBR3, TRAF6.
- FGF3 is acted on by [catalysis] MAPK1, MAPK3.
- FGF3 is functionally linked, without direction, to [same complex, shared input] CBL, FGFR1, FGFRL1, FLRT1, FLRT2, FLRT3, FRS3, GAB1, GRB2, PIK3CA, PIK3R1, PLCG1, PTPN11, SHC1, SOS1.
- FGF3 is functionally linked, without direction, to [same complex] PIK3CB, PIK3R2.